VCP: pathway-derived functional interactions
Reactome functional interaction network. Organism: Homo sapiens.

- VCP acts on and is acted on by [catalysis, same complex, shared input] RPS27A, UBA52, UBB, UBC, UBE2J2.
- VCP is acted on by [catalysis] VCPKMT.
- VCP is functionally linked, without direction, to [same complex, same reaction] HLA-B.
- VCP is functionally linked, without direction, to [same complex, shared input] ARL13B, ATXN3, CETN1, CFTR, CUL3, ERLEC1, HLA-A, IFT88, KEAP1, NFE2L2, OS9, PARK7, PCNA, PCNT, POLH, RBX1, RFC1, RFC2, RFC3, RFC4, RFC5, RPA1, RPA2, RPA3, SHH, SPRTN, UBXN7, YOD1.
- VCP is functionally linked, without direction, to [same complex] AMFR, DERL1, DERL2, ERLIN1, ERLIN2, HDAC6, HSF1, HSP90AA1, HSP90AB1, NGLY1, NPLOC4, PSMC1, PTGES3, RAD23B, RNF185, RNF5, SEL1L, SELENOS, SYVN1, TMEM129, UBXN1, UFD1.